ENTREP3 (Homo sapiens): relations recorded in Comparative Toxicogenomics Database

ENTREP3 is affected by Copper [PMID 20971185]; FR900359 [PMID 37730182]; N(alpha)-methyl-L-tryptophan [PMID 31054353]; Resveratrol [PMID 23557933]; acrylamide [PMID 32763439]; all-trans-retinoic acid [PMID 33167477]; benzo[a]pyrene [PMID 27901495]; bisphenol A [PMID 31601247]; cisplatin [PMID 27392435]; cobalt dichloride [PMID 19320972, 24386269]; diazinon [PMID 22964155]; dicrotophos [PMID 28302478]; fonofos [PMID 22847954]; lead(0) [PMID 19921347]; methyl methanesulfonate [PMID 23649840]; paracetamol [PMID 21420995, 26690555, 33387578]; parathion [PMID 22847954]; terbufos [PMID 22847954].